RNT1 (SGD:S000004852)
GO-CAM causal activity model. Organism: Saccharomyces cerevisiae S288C.

Annotated activities:
- RNT1 acts in rRNA transcription [mutant phenotype: PMID 17991894]
- RNT1 acts in termination of RNA polymerase II transcription, exosome-dependent [mutant phenotype: PMID 19818713]
- RNT1 acts in U5 snRNA 3'-end processing [direct assay: PMID 9334335]
- RNT1 acts in U1 snRNA 3'-end processing [mutant phenotype: PMID 10508172]
- RNT1 acts in chromatin organization [mutant phenotype: PMID 17991894]
- RNT1 acts in U4 snRNA 3'-end processing [mutant phenotype: PMID 10508172]
- RNT1 acts in box C/D sno(s)RNA processing [mutant phenotype: PMID 23201338]
- RNT1 acts in box H/ACA sno(s)RNA processing [mutant phenotype: PMID 23201338]
- RNT1 acts in rRNA processing [mutant phenotype: PMID 17991894]
- RNT1 acts in regulation of fungal-type cell wall organization [mutant phenotype: PMID 22576366]
- RNT1 has ribonuclease III activity [direct assay: PMID 15766245]
Other statements:
- RNT1 (located in nucleolus) [direct assay: PMID 15090619]
- RNT1 (located in nucleoplasm) [direct assay: PMID 15090619]